Salicylate hydroxylase asL1 (gene ASL1, UniProt A0A2U8U2L6, HMDBP12639); also called FAD-dependent monooxygenase asL1, Xenovulene A biosynthesis cluster protein L1

Organism: Sarocladium sp. 'schorii'
EC: 1.-.-.-
Specific function: Salicylate hydroxylase; part of the gene cluster that mediates the biosynthesis of xenovulene A, an unusual meroterpenoid that has potent inhibitory effects on the human gamma-aminobutyrate A (GABAA) benzodiazepine receptor (PubMed:29773797). The first step of xenovulene A biosynthesis is the biosynthesis of 3-methylorcinaldehyde performed by the non-reducing polyketide synthase aspks1 (PubMed:17912413, PubMed:29773797, PubMed:20552126). The salicylate hydroxylase asL1 then catalyzes the oxidative dearomatization of 3-methylorcinaldehyde to yield a dearomatized hydroxycyclohexadione (PubMed:29773797). The 2-oxoglutarate-dependent dioxygenase asL3 further catalyzes the oxidative ring expansion to provide the first tropolone metabolite (PubMed:29773797). The cytochrome P450 monooxygenase asR2 allows the synthesis of tropolone hemiacetal (PubMed:29773797). In parallel, a previously unrecognised class of terpene cyclase, asR6, produces alpha-humulene from farnesylpyrophosphate (FPP) (PubMed:29773797). The putative Diels-Alderase asR5 probably catalyzes the formation of the tropolone-humulene skeleton by linking humulene and the polyketide moiety (PubMed:29773797). Oxidative-ring contractions catalyzed by asL4 and asL6 then processively remove carbon atoms from the polyketide to yield xenovulene A (PubMed:29773797).
Domains: FAD_binding_3 (PF01494)

Associated metabolites:
Benzodiazepine; Hemiacetal; Tropolone

Pathways:
terpenoid biosynthesis

Gene Ontology:
Biological process: terpenoid biosynthetic process
Cellular component: integral to membrane
Molecular function: FAD binding; monooxygenase activity

References:
PMID 17912413, PMID 29773797, PMID 9262310, PMID 20552126